Koduru2022 - Lactococcus lactis subsp. lactis IL1403 (BioModels MODEL2210190010): Histidine metabolism
Organism: Lactococcus lactis
10 reactions and 10 genes.

1. ATP phosphoribosyltransferase (ATPPRT), EC 2.4.2.17
   ATP + 5 Phospho alpha D ribose 1 diphosphate => Diphosphate + 1 5 Phosphoribosyl ATP  (cytoplasm)
   Genes: COBRAProtein100 [L0066]

2. phosphoribosyl ATP pyrophosphatase (PRATPP), EC 3.6.1.31
   H2O + 1 5 Phosphoribosyl ATP => H + Diphosphate + 1 5 Phosphoribosyl AMP  (cytoplasm)
   Genes: COBRAProtein442 [L0072]

3. phosphoribosyl AMP cyclohydrolase (PRAMPC), EC 3.5.4.19
   H2O + H + 1 5 Phosphoribosyl AMP => 1 5 Phosphoribosyl 5 5 phosphoribosylamino methylideneaminoimidazole 4 carboxamide  (cytoplasm)
   Genes: COBRAProtein442 [L0072]

4. 1 5 phosphoribosyl 5 5 phosphoribosylamino methylideneamino imidazole 4 carboxamide isomerase (PRMICI), EC 5.3.1.16
   1 5 Phosphoribosyl 5 5 phosphoribosylamino methylideneaminoimidazole 4 carboxamide <=> 5 5 phospho 1 deoxyribulos 1 ylamino methylideneamino 1 5 phosphoribosyl imidazole 4 carboxamide  (cytoplasm)
   Genes: COBRAProtein447 [L0070]

5. Imidazole glycerol 3 phosphate synthase (IG3PS), EC 4.1.3.-, 2.4.2.-
   L_Glutamine + 5 5 phospho 1 deoxyribulos 1 ylamino methylideneamino 1 5 phosphoribosyl imidazole 4 carboxamide => 5 Amino 1 5 Phospho D ribosyl imidazole 4 carboxamide + D erythro 1 Imidazol 4 yl glycerol 3 phosphate + L_Glutamate + 2 H  (cytoplasm)
   Genes: COBRAProtein311 [L0071] and COBRAProtein310 [L0069]

6. imidazoleglycerol phosphate dehydratase (IGPDH), EC 4.2.1.19
   D erythro 1 Imidazol 4 yl glycerol 3 phosphate + H => H2O + 3 Imidazol 4 yl 2 oxopropyl phosphate  (cytoplasm)
   Genes: COBRAProtein312 [L0068]

7. histidinol phosphate transaminase (HSTPT), EC 2.6.1.9
   L_Glutamate + 3 Imidazol 4 yl 2 oxopropyl phosphate => 2_Oxoglutarate + H + L Histidinol phosphate  (cytoplasm)
   Genes: COBRAProtein59 [L0065]

8. histidinol phosphatase (HISTP), EC 3.1.3.15
   H2O + L Histidinol phosphate => L_Histidinol + Phosphate  (cytoplasm)
   Genes: COBRAProtein298 [L37351]

9. histidinol dehydrogenase (HISTD), EC 1.1.1.23
   H2O + L_Histidinol + 2 NAD+ => 3 H + L_Histidine + 2 Nicotinamide adenine dinucleotide reduced  (cytoplasm)
   Genes: COBRAProtein297 [L0067]

10. N Formimino L glutamate formiminohydrolase (FGLU), EC 3.5.3.8
   N-Formimidoyl-L-glutamate + H2O => Formamide + L_Glutamate  (cytoplasm)
   Genes: COBRAProtein56 [L158710]

Genes: COBRAProtein100, COBRAProtein297, COBRAProtein298, COBRAProtein59, COBRAProtein311, COBRAProtein310, COBRAProtein312, COBRAProtein442, COBRAProtein447, COBRAProtein56